AMP biosynthesis via de novo pathway in Campylobacter jejuni subsp. doylei (strain ATCC BAA-1458 / RM4099 / 269.97)

Class: Purine metabolism

Sub-pathway: AMP from IMP
Step 1 of 2: Adenylosuccinate synthetase, gene purA (JJD26997_1846), UniProt A7H5L7, EC 6.3.4.4
  IMP + L-aspartate + GTP = N(6)-(1,2-dicarboxyethyl)-AMP + GDP + phosphate + 2 H(+) [RHEA:15753]
  Cofactors: Mg(2+)
  Location: Cytoplasm
  Function: Plays an important role in the de novo pathway of purine nucleotide biosynthesis. Catalyzes the first committed step in the biosynthesis of AMP from IMP.
  Evidence for the pathway: by sequence model
